Type: chemical
Organism: Homo sapiens

Targets:
[this chemical] down-regulates the activity of F10 by chemical inhibition. PMID 20503967

Regulator: edoxaban
Identifier: CHEBI:85973